EC 1.1.2.10: lanthanide-dependent methanol dehydrogenase (BRENDA) (part 2 of 3)
Reaction: methanol + 2 oxidized cytochrome cL = formaldehyde + 2 reduced cytochrome cL

Metals and ions:
- XoxF has maximal activity in the standard artificial dye-linked assay when metallated with Pr and Nd. Activity is about 30% lower with La and falls off quickly beyond Nd. This biphasic behavior is attributed to competition between the Lewis acidity of the LnIII ion, increasing across the series and therefore enhancing reactivity of the pyrroloquinoline quinone (PQQ) cofactor, with other, opposing factors; Methylorubrum extorquens [Featherston 2019]
- lanthanides, especially the lighter and most abundant members (La, Ce, Pr, Nd, Sm, and Eu) of the lanthanide (Ln) series, are essential for catalysis in the most broadly distributed class of pyrroloquinoline quinone (PQQ)-dependent methanol dehydrogenases (MDHs). The number of distinct lanthanides supporting catalysis in vitro and/or in vivo differs from enzyme to enzyme: e.g. La-Nd, La-Sm/Eu, or La-Gd, according to the XoxF clade, in which an enzyme is found. Strain AM1 XoxF1 can be activated in vivo with La, Ce, Pr, and Nd, and poorly or not at all with Sm. The lanthanides are incorporated when they are added individually to the growth media, XoxF expressed in the presence of La, either from endogenous levels or recombinantly in a methylotroph, show roughly stoichiometric La incorporation, Nd incorporation is more variable. By contrast, plasmid-based expression of XoxF in the presence of Nd leads to substoichiometric Nd insertion into XoxF; Methylorubrum extorquens [Featherston 2021]
- not activated by Ca2+; Methylobacterium radiotolerans [Hibi 2011]
- subtype XoxF4-1 can use lighter lanthanides up to the atomic number of 64 (La3+ through Gd3+) while subtype XoxF4-2 can only use lanthanides up to the atomic number of 62 (La3+ through Sm3+); Methylotenera mobilis [Huang 2018]
- the enzyme does not require ammonium ions for activation; Methylacidiphilum fumariolicum [McSkimming 2018]
- the enzyme has a requirement for ammonia; Methylomonas sp. LW13 [Huang 2018]
- the enzyme is completely independent of ammonium; Methylacidiphilum fumariolicum [Pol 2014]
- the enzyme preferentially uses lanthanides over calcium even when lanthanides are present at a 10fold-lower concentration; Methylorubrum extorquens [Vu 2016]
- Ca2+ (the purified enzyme contains 0.39 atoms of Ca2+ per dimer); Methylorubrum extorquens [Nakagawa 2012]
- Ce3+ (a lanthanide is required); Methylorubrum extorquens [Featherston 2019]
- Ce3+ (activates); Methylotenera mobilis, Methylomonas sp. LW13, Methylorubrum extorquens [Huang 2018, Vu 2016]
- Ce3+ (dependent on); Methylorubrum extorquens, Methylacidiphilum fumariolicum [Featherston 2019, Bogart 2015, Pol 2014, De Simone 2018]
- Ce3+ (highest activity with 0.03 mM Ce3+. The enzyme contains 0.58 cerium atoms per subunit); Bradyrhizobium diazoefficiens [Wang 2019]
- Ce3+ (lanthanide-dependent enzyme); Bradyrhizobium sp., Methylotenera mobilis, Methylacidiphilum fumariolicum, Methylomonas sp. LW13 [Picone 2019]
- Ce3+ (remarkable activation); Methylobacterium radiotolerans [Hibi 2011]
- Ce3+ (the enzyme contains a cerium ion in the active site); Methylacidiphilum fumariolicum [Prejano 2017]
- Ce3+ the strain Ce-3 is able to grow in a media containing methanol as a sole carbon source and light lanthanides (i.e., La3+, Ce3+, Pr3+, and Nd3+), whereas the strain does not show any growth with Ca2+ or the heavy lanthanide, Sm3+ Bradyrhizobium sp. MAFF 211645 La3+ the strain Ce-3 is able to grow in a media containing methanol as a sole carbon source and light lanthanides (i.e., La3+, Ce3+, Pr3+, and Nd3+), whereas the strain does not show any growth with Ca2+ or the heavy lanthanide, Sm3+ Bradyrhizobium sp. MAFF 211645 Nd3+ the strain Ce-3 is able to grow in a media containing methanol as a sole carbon source and light lanthanides (i.e., La3+, Ce3+, Pr3+, and Nd3+), whereas the strain does not show any growth with Ca2+ or the heavy lanthanide, Sm3+ Bradyrhizobium sp. MAFF 211645 Pr3+ the strain Ce-3 is able to grow in a media containing methanol as a sole carbon source and light lanthanides (i.e., La3+, Ce3+, Pr3+, and Nd3+), whereas the strain does not show any growth with Ca2+ or the heavy lanthanide, Sm3+ Bradyrhizobium sp. MAFF 211645; Bradyrhizobium sp. [Pastawan 2020]
- Dy3+ (lanthanide-dependent enzyme); Methylotenera mobilis [Huang 2021]
- Dy3+ (lanthanide-dependent enzyme. The enzyme binds La3+ with higher affinity than Ca2+. The binding of heavier lanthanides is preferred over the binding of La3+, with Gd3+ showing the highest affinity of all Ln3+ ions that are tested (La3+, Sm3+, Gd3+, Dy3+, and Lu3+)); Methylotuvimicrobium buryatense [Friedman 2021]
- Eu3+ (lanthanide-dependent enzyme); Methylacidiphilum fumariolicum [Picone 2019]
- Eu3+ (the addition of increasing amounts of europium(III) to 200 nM purified partial-apo enzyme leads to a gradual increase in activity until saturation around 0.005 to 0.02 mM added metal is observed); Methylacidiphilum fumariolicum [Lumpe 2018]
- Eu3+ (the enzyme is dependent on the lanthanide europium); Methylacidiphilum fumariolicum [Kalimuthu 2019]
- Fe2+ (in heme and bound to XoxG); Methylorubrum extorquens [Featherston 2021]
- Gd3+ (activates); Methylotenera mobilis [Huang 2018]
- Gd3+ (lanthanide-dependent enzyme. The enzyme binds La3+ with higher affinity than Ca2+. The binding of heavier lanthanides is preferred over the binding of La3+, with Gd3+ showing the highest affinity of all Ln3+ ions that are tested (La3+, Sm3+, Gd3+, Dy3+, and Lu3+)); Methylotuvimicrobium buryatense [Friedman 2021]
- La3+; Methylorubrum extorquens [Featherston 2021]
- La3+ (570% activity at 0.03 mM); Methylobacterium radiotolerans [Hibi 2011]
- La3+ (a lanthanide is required); Methylorubrum extorquens [Featherston 2019]
- La3+ (activates); Methylotenera mobilis, Methylomonas sp. LW13 [Huang 2018]
- La3+ (activates, 0.002 mM used in assay conditions); Methylorubrum extorquens [Vu 2016]
- La3+ (between 0 and 0.005 mM La3+ a sharp increase in enzyme activity is observed); Methylacidiphilum fumariolicum [Lumpe 2018]
- La3+ (contains a La3+ ion in the active site); Methylotuvimicrobium buryatense [Deng 2018]
- La3+ (dependent on); Methylorubrum extorquens, Methylacidiphilum fumariolicum, Novimethylophilus kurashikiensis [Featherston 2019, Pol 2014, Lv 2018]
- La3+ (dependent on. Low activity of the enzyme is detected at 0.003 mM La3+, gradually increasing with the concentration of La3+ (0.003-0.06 mM)); Methylomonas sp. LW13 [Zheng 2018]
- La3+ (dependent on. XoxF1 contains La3+ in 1:1 molar ratio of metal to protomer); Methylorubrum extorquens [Good 2019]
- La3+ (lanthanide-dependent enzyme); Methylacidiphilum fumariolicum, Methylorubrum extorquens, Sinorhizobium meliloti, Bradyrhizobium diazoefficiens, Methylotenera mobilis, Methylomonas sp. LW13, Methyloversatilis discipulorum, Grimontia marina, Rhodovulum kholense, Tistlia consotensis [Picone 2019, Good 2020, Huang 2021]
- La3+ (lanthanide-dependent enzyme. Although La3+ and Nd3+ have similar distributions in nature, XoxF can chose La3+ preferentially, likely because of its higher Lewis acidity, which is important for the catalytic activity of the enzyme); Methylorubrum extorquens [Wang 2020]
- La3+ (lanthanide-dependent enzyme. The enzyme binds La3+ with higher affinity than Ca2+. The binding of heavier lanthanides is preferred over the binding of La3+, with Gd3+ showing the highest affinity of all Ln3+ ions that are tested (La3+, Sm3+, Gd3+, Dy3+, and Lu3+)); Methylotuvimicrobium buryatense [Friedman 2021]
- La3+ (lanthanides are an essential cofactor for XoxF-type methanol dehydrogenases); Methylobacterium aquaticum [Yanpirat 2020]
- La3+ (required for activity); Methylotuvimicrobium buryatense [Chu 2016]
- La3+ (required, 0.03 mM used in assay conditions); Methylobacterium aquaticum [Masuda 2018]
- La3+ (second highest activity with 0.03 mM La3+); Bradyrhizobium diazoefficiens [Wang 2019]
- La3+ (the enzyme is activated by La3+. The purified enzyme contains 0.91 atoms of La3+ atoms per dimer); Methylorubrum extorquens [Nakagawa 2012]
- La3+ (the enzyme preferentially binds La3+ over Ca2+ in the active site. 0.1 mM used in assay conditions. The enzyme contains 1.3 mol of La3+ per mol of protomer); Methylorubrum extorquens [Good 2016]
- Lu3+ (lanthanide-dependent enzyme); Methylacidiphilum fumariolicum [Picone 2019]
- Lu3+ (lanthanide-dependent enzyme. The enzyme binds La3+ with higher affinity than Ca2+. The binding of heavier lanthanides is preferred over the binding of La3+, with Gd3+ showing the highest affinity of all Ln3+ ions that are tested (La3+, Sm3+, Gd3+, Dy3+, and Lu3+)); Methylotuvimicrobium buryatense [Friedman 2021]
- Nd3+; Methylorubrum extorquens [Featherston 2021]
- Nd3+ (a lanthanide is required); Methylorubrum extorquens [Featherston 2019]
- Nd3+ (activates); Methylotenera mobilis, Methylomonas sp. LW13, Methylorubrum extorquens [Huang 2018, Vu 2016]
- Nd3+ (activates at 0.03 mM); Bradyrhizobium diazoefficiens [Wang 2019]
- Nd3+ (between 0 and 0.005 mM La3+ a sharp increase in enzyme activity is observed); Methylacidiphilum fumariolicum [Lumpe 2018]
- Nd3+ (dependent on); Methylorubrum extorquens, Methylacidiphilum fumariolicum [Featherston 2019, Pol 2014]
- Nd3+ (lanthanide-dependent enzyme); Methylacidiphilum fumariolicum, Methylorubrum extorquens, Sinorhizobium meliloti, Bradyrhizobium diazoefficiens, Methylomonas sp. LW13, Methyloversatilis discipulorum, Grimontia marina, Rhodovulum kholense, Tistlia consotensis [Picone 2019, Huang 2021]
- Nd3+ (lanthanide-dependent enzyme. Although La3+ and Nd3+ have similar distributions in nature, XoxF can chose La3+ preferentially, likely because of its higher Lewis acidity, which is important for the catalytic activity of the enzyme); Methylorubrum extorquens [Wang 2020]
- Nd3+ (slight activation); Methylobacterium radiotolerans [Hibi 2011]
- Pr3+ (activates); Methylorubrum extorquens [Vu 2016]
- Pr3+ (activates at 0.03 mM); Bradyrhizobium diazoefficiens [Wang 2019]
- Pr3+ (between 0 and 0.005 mM La3+ a sharp increase in enzyme activity is observed); Methylacidiphilum fumariolicum [Lumpe 2018]
- Pr3+ (dependent on); Methylacidiphilum fumariolicum [Pol 2014]
- Pr3+ (lanthanide-dependent enzyme); Methylacidiphilum fumariolicum [Picone 2019]
- Pr3+ (slight activation); Methylobacterium radiotolerans [Hibi 2011]
- Sm3+ (activates); Methylotenera mobilis, Methylorubrum extorquens [Huang 2018, Vu 2016]
- Sm3+ (lanthanide-dependent enzyme. The enzyme binds La3+ with higher affinity than Ca2+. The binding of heavier lanthanides is preferred over the binding of La3+, with Gd3+ showing the highest affinity of all Ln3+ ions that are tested (La3+, Sm3+, Gd3+, Dy3+, and Lu3+)); Methylotuvimicrobium buryatense [Friedman 2021]
- Sm3+ (slight activation); Methylobacterium radiotolerans [Hibi 2011]

Activators (+):
- NH4+ (required); Sinorhizobium meliloti, Methylorubrum extorquens, Bradyrhizobium diazoefficiens, Methylomonas sp. LW13, Methyloversatilis discipulorum, Grimontia marina, Rhodovulum kholense, Tistlia consotensis [Huang 2021]
- NH4+ (stimulates); Methylotenera mobilis [Huang 2021]

Inhibitors (-):
- not inhibited by cyanide; Methylacidiphilum fumariolicum [Pol 2014]
- ammonia (ammonia reveals a slight inhibitory effect on subtype XoxF4-2); Methylotenera mobilis [Huang 2018]
- NaCl (about 60% inhibition at 300 mM); Methylacidiphilum fumariolicum [Versantvoort 2019b]

KM:
- Michaelis-Menten kinetics; Methylacidiphilum fumariolicum [Kalimuthu 2019]
- when La-, Ce-, and Nd-metalated XoxFs are assayed with XoxG as electron acceptor, the Vmax values are not significantly different for the three enzymes, but the Km for XoxG increases from 0.0025 mM for La-XoxF to 0.0076 mM for Nd-XoxF; Methylorubrum extorquens [Featherston 2021]
- 0.0008 mM for methanol (at pH 7.0 and 40-45°C); Methylacidiphilum fumariolicum [Pol 2014]
- 0.0008 mM for methanol (in the presence of a mixture of La3+, Ce3+, Pr3+, Nd3+, at pH 7.2 and 60°C); Methylacidiphilum fumariolicum [Lumpe 2018]
- 0.0008 mM for methanol (pH and temperature not specified in the publication, lanthanide: Eu3+, Lu3+); Methylacidiphilum fumariolicum [Picone 2019]
- 0.0008 mM for methanol (pH and temperature not specified in the publication, lanthanide: La3+, Ce3+, Pr3+, Nd3+); Methylacidiphilum fumariolicum [Picone 2019]
- 0.00082 mM for methanol (in the presence of 0.02 mM Eu3+ and Lu3+, at pH 7.2 and 45°C); Methylacidiphilum fumariolicum [Lumpe 2018]
- 0.0009 mM for ethanol (at pH 9.0 and 30°C); Methylorubrum extorquens [Good 2016]
- 0.0009 mM for methanol (pH and temperature not specified in the publication, lanthanide: Eu3+); Methylacidiphilum fumariolicum [Picone 2019]
- 0.00091 mM for methanol (in the presence of 0.02 mM Eu3+, at pH 7.2 and 45°C); Methylacidiphilum fumariolicum [Lumpe 2018]
- 0.0013 mM for methanol (pH and temperature not specified in the publication, lanthanide: Eu3+, La3+); Methylacidiphilum fumariolicum [Picone 2019]
- 0.00132 mM for methanol (in the presence of 0.02 mM Eu3+ and La3+, at pH 7.2 and 45°C); Methylacidiphilum fumariolicum [Lumpe 2018]
- 0.002 mM for 1-Hexanol (at pH 7.0 and 40-45°C); Methylacidiphilum fumariolicum [Pol 2014]
- 0.0025 mM for cytochrome cGJ (pH 7.0, 22°C, La-XoxF); Methylorubrum extorquens [Featherston 2021]
- 0.0025 mM for oxidized cytochrome cL (in the presence of La3+, at pH 7.0 and 30°C); Methylorubrum extorquens [Featherston 2019]
- 0.003 mM for ethanol (at pH 7.0 and 40-45°C); Methylacidiphilum fumariolicum [Pol 2014]
- 0.00362 mM for methanol (in the presence of 0.02 mM Eu3+, at pH 7.2 and 45°C); Methylacidiphilum fumariolicum [Lumpe 2018]
- 0.0044 mM for oxidized cytochrome cL (in the presence of Ce3+, at pH 7.0 and 30°C); Methylorubrum extorquens [Featherston 2019]
- 0.006 mM for 1-butanol (at pH 7.0 and 40-45°C); Methylacidiphilum fumariolicum [Pol 2014]
- 0.007 mM for 1-propanol (at pH 7.0 and 40-45°C); Methylacidiphilum fumariolicum [Pol 2014]
- 0.007 mM for formaldehyde (at pH 7.0 and 40-45°C); Methylacidiphilum fumariolicum [Pol 2014]
- 0.0076 mM for cytochrome cGJ (pH 7.0, 22°C, Nd-XoxF); Methylorubrum extorquens [Featherston 2021]
- 0.0076 mM for oxidized cytochrome cL (in the presence of Nd3+, at pH 7.0 and 30°C); Methylorubrum extorquens [Featherston 2019]
- 0.011 mM for methanol (XoxF1, in the absence of lanthanides, pH and temperature not specified in the publication); Methylorubrum extorquens [Good 2019]
- 0.012 mM for methanol (pH and temperature not specified in the publication, methanol dehydrogenase XoxF5-2); Methylorubrum extorquens [Huang 2021]
- 0.014 mM for ethanol (XoxF1, in the absence of lanthanides, pH and temperature not specified in the publication); Methylorubrum extorquens [Good 2019]
- 0.015 mM for methanol (pH and temperature not specified in the publication); Bradyrhizobium diazoefficiens, Methyloversatilis discipulorum [Huang 2021]
- 0.017 mM for methanol (pH and temperature not specified in the publication); Rhodovulum kholense [Huang 2021]
- 0.018 mM for methanol (in the presence of Nd3+, at pH 7.0 and 30°C); Methylorubrum extorquens [Featherston 2019]
- 0.021 mM for methanol (pH and temperature not specified in the publication, methanol dehydrogenase XoxF5-1); Methylorubrum extorquens [Huang 2021]
- 0.022 mM for methanol (in the presence of La3+, at pH 7.0 and 30°C); Methylorubrum extorquens [Featherston 2019]
- 0.023 mM for methanol (pH and temperature not specified in the publication); Sinorhizobium meliloti [Huang 2021]
- 0.024 mM for methanol (pH and temperature not specified in the publication); Grimontia marina [Huang 2021]
- 0.029 mM for methanol (XoxF1, in the presence of Nd3+, pH and temperature not specified in the publication); Methylorubrum extorquens [Good 2019]
- 0.029 mM for methanol (pH and temperature not specified in the publication, lanthanide: Ce3+); Bradyrhizobium sp. [Picone 2019]
- 0.029 mM for methanol (pH and temperature not specified in the publication, lanthanide: Nd3+); Methylorubrum extorquens [Picone 2019]
- 0.03 mM for methanol (pH and temperature not specified in the publication); Tistlia consotensis [Huang 2021]
- 0.037 mM for 1-Hexanol (subtype XoxF4-1, at pH 9.0 and 26°C); Methylotenera mobilis [Huang 2018]
- 0.039 mM for methanol (pH and temperature not specified in the publication); Methylomonas sp. LW13 [Huang 2021]
- 0.039 mM for methanol (pH and temperature not specified in the publication, lanthanide: Ce3+); Methylomonas sp. LW13 [Picone 2019]
- 0.039 mM for methanol (pH and temperature not specified in the publication, methanol dehydrogenase XoxF4-1); Methylotenera mobilis [Huang 2021]
- 0.04 mM for 1-Hexanol (at pH 9.0 and 26°C); Methylomonas sp. LW13 [Huang 2018]
- 0.042 mM for methanol (pH and temperature not specified in the publication, methanol dehydrogenase XoxF4-1); Methylotenera mobilis [Huang 2021]
- 0.042 mM for methanol (subtype XoxF4-2, at pH 9.0 and 26°C); Methylotenera mobilis [Huang 2018]
- 0.044 mM for methanol (XoxF1, in the presence of La3+, pH and temperature not specified in the publication); Methylorubrum extorquens [Good 2019]
- 0.044 mM for methanol (pH and temperature not specified in the publication, lanthanide: La3+); Methylorubrum extorquens [Picone 2019]
- 0.049 mM for methanol (in the presence of Ce3+, at pH 7.0 and 30°C); Methylorubrum extorquens [Featherston 2019]
- 0.055 mM for methanol (pH and temperature not specified in the publication, lanthanide: Ce3+); Methylotenera mobilis [Picone 2019]
- 0.055 mM for methanol (subtype XoxF4-1, at pH 9.0 and 26°C); Methylotenera mobilis [Huang 2018]
- 0.059 mM for ethanol (subtype XoxF4-1, at pH 9.0 and 26°C); Methylotenera mobilis [Huang 2018]
- 0.061 mM for 1-propanol (subtype XoxF4-1, at pH 9.0 and 26°C); Methylotenera mobilis [Huang 2018]
- 0.065 mM for formaldehyde (XoxF1, in the absence of lanthanides, pH and temperature not specified in the publication); Methylorubrum extorquens [Good 2019]
- 0.066 mM for formaldehyde (at pH 9.0 and 30°C); Methylorubrum extorquens [Good 2016]
- 0.067 mM for ethanol (XoxF1, in the presence of La3+, pH and temperature not specified in the publication); Methylorubrum extorquens [Good 2019]
- 0.067 mM for methanol (at pH 9.0 and 30°C); Bradyrhizobium diazoefficiens [Wang 2019]
- 0.085 mM for ethanol (at pH 9.0 and 26°C); Methylomonas sp. LW13 [Huang 2018]
- 0.096 mM for 1-butanol (at pH 9.0 and 26°C); Methylomonas sp. LW13 [Huang 2018]
- 0.096 mM for formaldehyde (XoxF1, in the presence of La3+, pH and temperature not specified in the publication); Methylorubrum extorquens [Good 2019]
- 0.133 mM for 1-propanol (at pH 9.0 and 26°C); Methylomonas sp. LW13 [Huang 2018]
- 0.133 mM for formaldehyde (XoxF1, in the presence of Nd3+, pH and temperature not specified in the publication); Methylorubrum extorquens [Good 2019]
- 0.188 mM for 1-butanol (subtype XoxF4-1, at pH 9.0 and 26°C); Methylotenera mobilis [Huang 2018]
- 0.2 mM for acetaldehyde (Km above 0.2 mM, at pH 7.0 and 40-45°C); Methylacidiphilum fumariolicum [Pol 2014]
- 0.285 mM for acetaldehyde (at pH 9.0 and 30°C); Methylorubrum extorquens [Good 2016]
- 0.357 mM for 1-Hexanol (subtype XoxF4-2, at pH 9.0 and 26°C); Methylotenera mobilis [Huang 2018]
- 0.432 mM for formaldehyde (subtype XoxF4-1, at pH 9.0 and 26°C); Methylotenera mobilis [Huang 2018]
- 0.464 mM for formaldehyde (at pH 9.0 and 26°C); Methylomonas sp. LW13 [Huang 2018]
- 0.47 mM for 1-butanol (subtype XoxF4-2, at pH 9.0 and 26°C); Methylotenera mobilis [Huang 2018]
- 0.515 mM for ethanol (subtype XoxF4-2, at pH 9.0 and 26°C); Methylotenera mobilis [Huang 2018]
- 0.815 mM for formaldehyde (subtype XoxF4-2, at pH 9.0 and 26°C); Methylotenera mobilis [Huang 2018]
- 0.873 mM for 1-propanol (subtype XoxF4-2, at pH 9.0 and 26°C); Methylotenera mobilis [Huang 2018]
- 5.98 mM for methanol (at pH 9.0 and 30°C); Methylorubrum extorquens [Good 2016]

kcat:
- 1.2 s-1 for cytochrome cGJ (Ce-XoxF, pH 7.0, 30°C, determined using the XoxG/cyt c-linked activity); Methylorubrum extorquens [Featherston 2019]
- 1.2 s-1 for cytochrome cGJ (La-XoxF, pH 7.0, 30°C, determined using the XoxG/cyt c-linked activity); Methylorubrum extorquens [Featherston 2019]
- 1.2 s-1 for methanol (Nd-XoxF, pH 7.0, 30°C, determined using the dye-linked activity, DCPIP reduction); Methylorubrum extorquens [Featherston 2019]
- 1.2 s-1 for methanol (in the presence of Nd3+, at pH 7.0 and 30°C); Methylorubrum extorquens [Featherston 2019]
- 1.2 s-1 for oxidized cytochrome cL (in the presence of Ce3+, at pH 7.0 and 30°C); Methylorubrum extorquens [Featherston 2019]
- 1.2 s-1 for oxidized cytochrome cL (in the presence of La3+, at pH 7.0 and 30°C); Methylorubrum extorquens [Featherston 2019]
- 1.3 s-1 for cytochrome cGJ (Nd-XoxF, pH 7.0, 30°C, determined using the XoxG/cyt c-linked activity); Methylorubrum extorquens [Featherston 2019]
- 1.3 s-1 for oxidized cytochrome cL (in the presence of Nd3+, at pH 7.0 and 30°C); Methylorubrum extorquens [Featherston 2019]
- 2.8 s-1 for methanol (Ce-XoxF, pH 7.0, 30°C, determined using the dye-linked activity, DCPIP reduction); Methylorubrum extorquens [Featherston 2019]
- 2.8 s-1 for methanol (in the presence of Ce3+, at pH 7.0 and 30°C); Methylorubrum extorquens [Featherston 2019]
- 4 s-1 for methanol (La-XoxF, pH 7.0, 30°C, determined using the dye-linked activity, DCPIP reduction); Methylorubrum extorquens [Featherston 2019]
- 4 s-1 for methanol (in the presence of La3+, at pH 7.0 and 30°C); Methylorubrum extorquens [Featherston 2019]

kcat/KM:
- 1.73 mM-1 s-1 for 1-propanol (subtype XoxF4-2, at pH 9.0 and 26°C); Methylotenera mobilis [Huang 2018]
- 109 mM-1 s-1 for formaldehyde (XoxF1, in the presence of La3+, pH and temperature not specified in the publication); Methylorubrum extorquens [Good 2019]
- 112.54 mM-1 s-1 for 1-propanol (at pH 9.0 and 26°C); Methylomonas sp. LW13 [Huang 2018]
- 123 mM-1 s-1 for methanol (in the presence of 0.02 mM Eu3+ and La3+, at pH 7.2 and 45°C); Methylacidiphilum fumariolicum [Lumpe 2018]
- 133.9 mM-1 s-1 for 1-butanol (at pH 9.0 and 26°C); Methylomonas sp. LW13 [Huang 2018]
- 14500 mM-1 s-1 for ethanol (at pH 9.0 and 30°C); Methylorubrum extorquens [Good 2016]
- 159.15 mM-1 s-1 for ethanol (at pH 9.0 and 26°C); Methylomonas sp. LW13 [Huang 2018]
- 16.63 mM-1 s-1 for 1-butanol (subtype XoxF4-1, at pH 9.0 and 26°C); Methylotenera mobilis [Huang 2018]
- 170 mM-1 s-1 for oxidized cytochrome cL (in the presence of Nd3+, at pH 7.0 and 30°C); Methylorubrum extorquens [Featherston 2019]
- 190 mM-1 s-1 for methanol (in the presence of La3+, at pH 7.0 and 30°C); Methylorubrum extorquens [Featherston 2019]
- 194 mM-1 s-1 for ethanol (XoxF1, in the presence of La3+, pH and temperature not specified in the publication); Methylorubrum extorquens [Good 2019]
- 2 mM-1 s-1 for methanol (at pH 9.0 and 30°C); Methylorubrum extorquens [Good 2016]
- 2.15 mM-1 s-1 for 1-butanol (subtype XoxF4-2, at pH 9.0 and 26°C); Methylotenera mobilis [Huang 2018]
- 2.48 mM-1 s-1 for formaldehyde (subtype XoxF4-2, at pH 9.0 and 26°C); Methylotenera mobilis [Huang 2018]
- 20 mM-1 s-1 for acetaldehyde (at pH 9.0 and 30°C); Methylorubrum extorquens [Good 2016]
- 210 mM-1 s-1 for methanol (XoxF1, in the presence of Nd3+, pH and temperature not specified in the publication); Methylorubrum extorquens [Good 2019]
- 259 mM-1 s-1 for formaldehyde (at pH 9.0 and 30°C); Methylorubrum extorquens [Good 2016]
- 26 mM-1 s-1 for methanol (in the presence of 0.02 mM Eu3+ and Lu3+, at pH 7.2 and 45°C); Methylacidiphilum fumariolicum [Lumpe 2018]
- 27.03 mM-1 s-1 for ethanol (subtype XoxF4-1, at pH 9.0 and 26°C); Methylotenera mobilis [Huang 2018]
- 27.17 mM-1 s-1 for methanol (subtype XoxF4-1, at pH 9.0 and 26°C); Methylotenera mobilis [Huang 2018]
- 272 mM-1 s-1 for methanol (XoxF1, in the presence of La3+, pH and temperature not specified in the publication); Methylorubrum extorquens [Good 2019]
- 280 mM-1 s-1 for oxidized cytochrome cL (in the presence of Ce3+, at pH 7.0 and 30°C); Methylorubrum extorquens [Featherston 2019]
- 3 mM-1 s-1 for methanol (XoxF1, in the absence of lanthanides, pH and temperature not specified in the publication); Methylorubrum extorquens [Good 2019]
- 3.97 mM-1 s-1 for formaldehyde (subtype XoxF4-1, at pH 9.0 and 26°C); Methylotenera mobilis [Huang 2018]
- 34.88 mM-1 s-1 for 1-Hexanol (subtype XoxF4-1, at pH 9.0 and 26°C); Methylotenera mobilis [Huang 2018]
- 342.55 mM-1 s-1 for methanol (at pH 9.0 and 26°C); Methylomonas sp. LW13 [Huang 2018]
- 35.36 mM-1 s-1 for 1-propanol (subtype XoxF4-1, at pH 9.0 and 26°C); Methylotenera mobilis [Huang 2018]
- 36 mM-1 s-1 for formaldehyde (XoxF1, in the presence of Nd3+, pH and temperature not specified in the publication); Methylorubrum extorquens [Good 2019]
- 37.86 mM-1 s-1 for formaldehyde (at pH 9.0 and 26°C); Methylomonas sp. LW13 [Huang 2018]
- 4 mM-1 s-1 for ethanol (XoxF1, in the absence of lanthanides, pH and temperature not specified in the publication); Methylorubrum extorquens [Good 2019]
- 415.52 mM-1 s-1 for 1-Hexanol (at pH 9.0 and 26°C); Methylomonas sp. LW13 [Huang 2018]
- 42.19 mM-1 s-1 for methanol (subtype XoxF4-2, at pH 9.0 and 26°C); Methylotenera mobilis [Huang 2018]
- 490 mM-1 s-1 for oxidized cytochrome cL (in the presence of La3+, at pH 7.0 and 30°C); Methylorubrum extorquens [Featherston 2019]
- 5 mM-1 s-1 for formaldehyde (XoxF1, in the absence of lanthanides, pH and temperature not specified in the publication); Methylorubrum extorquens [Good 2019]
- 5.54 mM-1 s-1 for 1-Hexanol (subtype XoxF4-2, at pH 9.0 and 26°C); Methylotenera mobilis [Huang 2018]
- 5.99 mM-1 s-1 for ethanol (subtype XoxF4-2, at pH 9.0 and 26°C); Methylotenera mobilis [Huang 2018]
- 50 mM-1 s-1 for methanol (in the presence of 0.02 mM Eu3+, at pH 7.2 and 45°C); Methylacidiphilum fumariolicum [Lumpe 2018]
- 55 mM-1 s-1 for methanol (in the presence of 0.02 mM Eu3+, at pH 7.2 and 45°C); Methylacidiphilum fumariolicum [Lumpe 2018]
- 57 mM-1 s-1 for methanol (in the presence of Ce3+, at pH 7.0 and 30°C); Methylorubrum extorquens [Featherston 2019]
- 5800 mM-1 s-1 for methanol (in the presence of a mixture of La3+, Ce3+, Pr3+, Nd3+, at pH 7.2 and 60°C); Methylacidiphilum fumariolicum [Lumpe 2018]
- 67 mM-1 s-1 for methanol (in the presence of Nd3+, at pH 7.0 and 30°C); Methylorubrum extorquens [Featherston 2019]

References:
[Good 2016] Good, N.M.; Vu, H.N.; Suriano, C.J.; Subuyuj, G.A.; Skovran, E.; Martinez-Gomez, N.C. Pyrroloquinoline quinone ethanol dehydrogenase in Methylobacterium extorquens AM1 extends lanthanide-dependent metabolism to multicarbon substrates (2016), J. Bacteriol., 198, 3109-3118 .
[Featherston 2019] Featherston, E.R.; Rose, H.R.; McBride, M.J.; Taylor, E.M.; Boal, A.K.; Cotruvo, J.A. Biochemical and structural characterization of XoxG and XoxJ and their roles in lanthanide-dependent methanol dehydrogenase activity (2019), ChemBioChem, 20, 2360-2372 .
[Bogart 2015] Bogart, J.A.; Lewis, A.J.; Schelter, E.J. DFT study of the active site of the XoxF-type natural, cerium-dependent methanol dehydrogenase enzyme (2015), Chemistry, 21, 1743-1748 .
[Prejano 2017] Prejano, M.; Marino, T.; Russo, N. How can methanol dehydrogenase from Methylacidiphilum fumariolicum work with the alien CeIII ion in the active center? A theoretical study (2017), Chemistry, 23, 8652-8657 .
[Lumpe 2018] Lumpe, H.; Pol, A.; Op den Camp, H.J.M.; Daumann, L.J. Impact of the lanthanide contraction on the activity of a lanthanide-dependent methanol dehydrogenase - a kinetic and DFT study (2018), Dalton Trans., 47, 10463-10472 .
[Pol 2014] Pol, A.; Barends, T.R.; Dietl, A.; Khadem, A.F.; Eygensteyn, J.; Jetten, M.S.; Op den Camp, H.J. Rare earth metals are essential for methanotrophic life in volcanic mudpots (2014), Environ. Microbiol., 16, 255-264 .
[Lv 2018] Lv, H.; Sahin, N.; Tani, A. Isolation and genomic characterization of Novimethylophilus kurashikiensis gen. nov. sp. nov., a new lanthanide-dependent methylotrophic species of Methylophilaceae (2018), Environ. Microbiol., 20, 1204-1223 .
[Wang 2019] Wang, L.; Suganuma, S.; Hibino, A.; Mitsui, R.; Tani, A.; Matsumoto, T.; Ebihara, A.; Fitriyanto, N.A.; Pertiwiningrum, A.; Shimada, M.; Hayakawa, T.; Nakagawa, T. Lanthanide-dependent methanol dehydrogenase from the legume symbiotic nitrogen-fixing bacterium Bradyrhizobium diazoefficiens strain USDA110 (2019), Enzyme Microb. Technol., 130, 109371 .
[Huang 2018] Huang, J.; Yu, Z.; Chistoserdova, L. Lanthanide-dependent methanol dehydrogenases of XoxF4 and XoxF5 clades are differentially distributed among methylotrophic bacteria and they reveal different biochemical properties (2018), Front. Microbiol., 9, 1366 .
[De Simone 2018] De Simone, G.; Polticelli, F.; Aime, S.; Ascenzi, P. Lanthanides-based catalysis in eukaryotes (2018), IUBMB Life, 70, 1067-1075 .
[McSkimming 2018] McSkimming, A.; Cheisson, T.; Carroll, P.J.; Schelter, E.J. Functional synthetic model for the lanthanide-dependent quinoid alcohol dehydrogenase active site (2018), J. Am. Chem. Soc., 140, 1223-1226 .
[Vu 2016] Vu, H.N.; Subuyuj, G.A.; Vijayakumar, S.; Good, N.M.; Martinez-Gomez, N.C.; Skovran, E. Lanthanide-dependent regulation of methanol oxidation systems in Methylobacterium extorquens AM1 and their contribution to methanol growth (2016), J. Bacteriol., 198, 1250-1259 .
[Chu 2016] Chu, F.; Lidstrom, M.E. XoxF acts as the predominant methanol dehydrogenase in the type I methanotroph Methylomicrobium buryatense (2016), J. Bacteriol., 198, 1317-1325 .
[Deng 2018] Deng, Y.W.; Ro, S.Y.; Rosenzweig, A.C. Structure and function of the lanthanide-dependent methanol dehydrogenase XoxF from the methanotroph Methylomicrobium buryatense 5GB1C (2018), J. Biol. Inorg. Chem., 23, 1037-1047 .
[Hibi 2011] Hibi, Y.; Asai, K.; Arafuka, H.; Hamajima, M.; Iwama, T.; Kawai, K. Molecular structure of La3+-induced methanol dehydrogenase-like protein in Methylobacterium radiotolerans (2011), J. Biosci. Bioeng., 111, 547-549 .
[Zheng 2018] Zheng, Y.; Huang, J.; Zhao, F.; Chistoserdova, L. Physiological effect of XoxG(4) on lanthanide-dependent methanotrophy (2018), mBio, 9, e02430-17 .
[Masuda 2018] Masuda, S.; Suzuki, Y.; Fujitani, Y.; Mitsui, R.; Nakagawa, T.; Shintani, M.; Tani, A. Lanthanide-dependent regulation of methylotrophy in Methylobacterium aquaticum strain 22A (2018), mSphere, 3, e00462-17 .
[Nakagawa 2012] Nakagawa, T.; Mitsui, R.; Tani, A.; Sasa, K.; Tashiro, S.; Iwama, T.; Hayakawa, T.; Kawai, K. A catalytic role of XoxF1 as La3+-dependent methanol dehydrogenase in Methylobacterium extorquens strain AM1 (2012), PLoS ONE, 7, e50480 .
[Good 2019] Good, N.M.; Moore, R.S.; Suriano, C.J.; Martinez-Gomez, N.C. Contrasting in vitro and in vivo methanol oxidation activities of lanthanide-dependent alcohol dehydrogenases XoxF1 and ExaF from Methylobacterium extorquens AM1 (2019), Sci. Rep., 9, 4248 .
[Versantvoort 2019b] Versantvoort, W.; Pol, A.; Daumann, L.J.; Larrabee, J.A.; Strayer, A.H.; Jetten, M.S.M.; van Niftrik, L.; Reimann, J.; Op den Camp, H.J.M. Characterization of a novel cytochrome cGJ as the electron acceptor of XoxF-MDH in the thermoacidophilic methanotroph Methylacidiphilum fumariolicum SolV (2019), Biochim. Biophys. Acta, 1867, 595-603 .
[Kalimuthu 2019] Kalimuthu, P.; Daumann, L.J.; Pol, A.; Op den Camp, H.J.M.; Bernhardt, P.V. Electrocatalysis of a europium-dependent bacterial methanol dehydrogenase with its physiological electron-acceptor cytochrome cGJ (2019), Chemistry, 25, 8760-8768 .
[Picone 2019] Picone, N.; Op den Camp, H.J. Role of rare earth elements in methanol oxidation (2019), Curr. Opin. Chem. Biol., 49, 39-44 .
[Wang 2020] Wang, L.; Hibino, A.; Suganuma, S.; Ebihara, A.; Iwamoto, S.; Mitsui, R.; Tani, A.; Shimada, M.; Hayakawa, T.; Nakagawa, T. Preference for particular lanthanide species and thermal stability of XoxFs in Methylorubrum extorquens strain AM1 (2020), Enzyme Microb. Technol., 136, 109518 .
[Good 2020] Good, N.M.; Fellner, M.; Demirer, K.; Hu, J.; Hausinger, R.P.; Martinez-Gomez, N.C. Lanthanide-dependent alcohol dehydrogenases require an essential aspartate residue for metal coordination and enzymatic function (2020), J. Biol. Chem., 295, 8272-8284 .
[Pastawan 2020] Pastawan, V.; Suganuma, S.; Mizuno, K.; Wang, L.; Tani, A.; Mitsui, R.; Nakamura, K.; Shimada, M.; Hayakawa, T.; Fitriyanto, N.A.; Nakagawa, T. Regulation of lanthanide-dependent methanol oxidation pathway in the legume symbiotic nitrogen-fixing bacterium Bradyrhizobium sp. strain Ce-3 (2020), J. Biosci. Bioeng., 130, 582-587 .
[Friedman 2021] Friedman, R. Preferential binding of lanthanides to methanol dehydrogenase evaluated with density functional theory (2021), J. Phys. Chem. B, 125, 2251-2257 .
[Featherston 2021] Featherston, E.R.; Mattocks, J.A.; Tirsch, J.L.; Cotruvo, J.A. Heterologous expression, purification, and characterization of proteins in the lanthanome (2021), Methods Enzymol., 650, 119-157 .
[Huang 2021] Huang, J.; Zheng, Y.; Groom, J.; Yu, Z.; Chistoserdova, L. Expression, purification and properties of the enzymes involved in lanthanide-dependent alcohol oxidation XoxF4, XoxF5, ExaF/PedH, and XoxG4 (2021), Methods Enzymol., 650, 81-96 .
[Yanpirat 2020] Yanpirat, P.; Nakatsuji, Y.; Hiraga, S.; Fujitani, Y.; Izumi, T.; Masuda, S.; Mitsui, R.; Nakagawa, T.; Tani, A. Lanthanide-dependent methanol and formaldehyde oxidation in Methylobacterium aquaticum strain 22A (2020), Microorganisms, 8, 822 .